FD-891 biosynthetic gene cluster (DoBISCUIT)

Organism: Streptomyces graminofaciens; strain A-8890

Genes, in cluster order
- gfsA (FD891_00010, AB469193 1360-23802, +): polyketide synthase. 1.1 PKS
- gfsB (FD891_00020, AB469193 23890-40605, +): polyketide synthase. 1.1 PKS
  modules and substrates: 5 methylmalonyl-CoA; 6 malonyl-CoA; 7 malonyl-CoA
  domain order (lower case is inactive): KS - AT - DH - ER - KR - ACP - KS - AT - KR - ACP - KS - AT - DH - KR - ACP
  PMID 20589823: Cloning and characterization of the biosynthetic gene cluster of 16-membered macrolide antibiotic FD-891: involvement of a dual functional cytochrome P450 monooxygenase catalyzing epoxidation and hydroxylation. (Chembiochem. , 2010) Curator's comment: FD-891生合成gene clusterの報告。 gfsB: PKS modules 5-7 module 5 (KS-MMT-DH-ER-KR-ACP) module 6 (KS-MT-KR-ACP) module 7 (KS-MT-DH-KR-ACP) MT = malonyltransferase MMT = methylmalonyltransferase KR5, KR6, KR7 domainsはB1-type KRsで、2R-methyl and 3R-hydroxyl configurationを産生。 ユニークなtyrosine残基が存在する事から、ER5 domainによって触媒されるenoyl reductionの立体化学も2S configurationを産生すると予測。
- gfsC (FD891_00030, AB469193 40719-47405, +): polyketide synthase. 1.1 PKS
  modules and substrates: 8 malonyl-CoA
  domain order (lower case is inactive): KS - AT - DH - ER - KR - ACP
  PMID 20589823: Cloning and characterization of the biosynthetic gene cluster of 16-membered macrolide antibiotic FD-891: involvement of a dual functional cytochrome P450 monooxygenase catalyzing epoxidation and hydroxylation. (Chembiochem. , 2010) Curator's comment: FD-891生合成gene clusterの報告。 gfsC: PKS modules 8 module 8 (KS-MT-DH-ER-KR-ACP) MT = malonyltransferase KR8 domainはB1-type KRsで、2R-methyl and 3R-hydroxyl configurationを産生。
- gfsD (FD891_00040, AB469193 47477-58396, +): polyketide synthase. 1.1 PKS
  modules and substrates: 9 malonyl-CoA; 10 methylmalonyl-CoA
  domain order (lower case is inactive): KS - AT - DH - KR - ACP - KS - AT - dh - KR - ACP
  PMID 20589823: Cloning and characterization of the biosynthetic gene cluster of 16-membered macrolide antibiotic FD-891: involvement of a dual functional cytochrome P450 monooxygenase catalyzing epoxidation and hydroxylation. (Chembiochem. , 2010) Curator's comment: FD-891生合成gene clusterの報告。 gfsD: PKS modules 9-10 module 9 (KS-MT-DH-KR-ACP) module 10 (KS-MMT-DH*-KR-ACP) MT = malonyltransferase MMT = methylmalonyltransferase KR9 domainはB1-type KRsで、2R-methyl and 3R-hydroxyl configurationを産生。 KR10 domainはB2-type KRsで、2S-methyl and 3R-hydroxyl configurationを産生。 DH10 domainはFD-891の構造上必要のないドメインであるが、Gfs PKSsの他の活性型DH domainsとよく似ており、DH10 domainが不活性型であるという根拠がない。 FD-891の立体化学からKR10は2S-methyl and 3R-hydroxyl functionalityを提供すると考えられるので、DH10 domainはalpha-置換基でS配置をもつ伸長されたポリケチド中間体を基質として許容しないのかもしれない。そしてこのようにスキップされた基質は次のmodule 11によって加工されるだろう。
- gfsE (FD891_00050, AB469193 58441-69840, +): polyketide synthase. 1.1 PKS
  modules and substrates: 11 methylmalonyl-CoA; 12 methylmalonyl-CoA
  domain order (lower case is inactive): KS - AT - DH - KR - ACP - KS - AT - DH - KR - ACP - TE
  PMID 20589823: Cloning and characterization of the biosynthetic gene cluster of 16-membered macrolide antibiotic FD-891: involvement of a dual functional cytochrome P450 monooxygenase catalyzing epoxidation and hydroxylation. (Chembiochem. , 2010) Curator's comment: FD-891生合成gene clusterの報告。 Table 1.は[Chembiochem. 2010 Sep 3;11(13):1798]で修正されている。 gfsE: PKS modules 11-12 module 11 (KS-MMT-DH-KR-ACP) module 12 (KS-MMT-DH-KR-ACP-TE) MMT = methylmalonyltransferase KR11, KR12 domainsはB1-type KRsで、2R-methyl and 3R-hydroxyl configurationを産生。
- gfsF (FD891_00060, AB469193 69921-71165, +): cytochrome P450. epoxidation C-10 hydroxylate; 3.3 modification reduction
  PMID 20589823: Cloning and characterization of the biosynthetic gene cluster of 16-membered macrolide antibiotic FD-891: involvement of a dual functional cytochrome P450 monooxygenase catalyzing epoxidation and hydroxylation. (Chembiochem. , 2010) PMID 26630077: Parallel Post-Polyketide Synthase Modification Mechanism Involved in FD-891 Biosynthesis in Streptomyces graminofaciens A-8890. (Chembiochem. , 2016) Curator's comment: [PMID: 20589823](2010) FD-891生合成gene clusterの報告。 Table 1.は[Chembiochem. 2010 Sep 3;11(13):1798]で修正されている。 gfsF: P450 monooxygenase gfsFは、放線菌のさまざまなcytochrome P450と相同性を示し、CYP105 familyに属していた。その構造からFD-891生合成は、C8-C9位でepoxidation、C10位でhydroxylationが起こるはずだが、gfs gene cluster内でoxygenaseの候補はGfsFだけであったため、この遺伝子の機能同定を試みている。 gfsF不活性化株はFD-891を生産出来なかったことから、この遺伝子がFD-891の生合成に必須であることを示した。この変異株は主な産物としてFD-891のepoxideとhydroxyl基が欠損した25-O-methyl-FD-892を産生した。 また、putidaredoxin and putidaredoxin reductase(redox partner proteins)と共に大腸菌にて発現させたGfsFを25-O-methyl-FD-892と反応させると、FD-891と10-deoxy-FD-891が産出された。10-deoxy-FD-891を再びGfsFと反応させると効率的にFD-891へ変換された。 よってGfsFはFD-891の生合成においてdual function P450 monooxygenaseとして機能し、まず25-O-methyl-FD-892のC8-C9位でのepoxidationを、次にC10位でのhydroxylationを触媒し、FD-891へと変換することが明白に示された。 さらに、C25位でのメチル化がGfsFの基質認識に重要であることも示された。 --- 参考)[PMID: 25250512](2014) multifunctional oxygenasesに関するまとめ。 multifunctional CYP450 enzymeのひとつとしてGfsFについて記載あり。内容は上記論文の引用。
- gfsG (FD891_00070, AB469193 71390-72226, +): putative O-methyltransferase. C-25; 3.2 modification methylation; EC 2.1.1.-
  PMID 20589823: Cloning and characterization of the biosynthetic gene cluster of 16-membered macrolide antibiotic FD-891: involvement of a dual functional cytochrome P450 monooxygenase catalyzing epoxidation and hydroxylation. (Chembiochem. , 2010) PMID 26630077: Parallel Post-Polyketide Synthase Modification Mechanism Involved in FD-891 Biosynthesis in Streptomyces graminofaciens A-8890. (Chembiochem. , 2016) Curator's comment: [PMID: 20589823](2010) FD-891生合成gene clusterの報告。 Table 1.は[Chembiochem. 2010 Sep 3;11(13):1798]で修正されている。 gfsG: methyltransferase GfsGはさまざまなS-adenosyl methionine (SAM)-dependent methyltransferaseと少しの類似性を示したことから、FD-892あるいは他の関連した生合成中間体のC-25位でhydroxyl基のメチル化を触媒していると推測された。 またGfsFに関する実験で、C25位でのメチル化がGfsFの基質認識に重要であることが示されている。 Related Reference ACC Q8KI52 PmId Curator's comment: BLAST id40% Nocardia aerocolonigenes Methyltransferase_rbmM(rebM) indolocarbazole抗生物質であるrebeccamycin生合成クラスターに関する文献。 rebeccamycin生合成クラスターの11個の遺伝子のうち、 9個の遺伝子について各々のmutantを作成し、生成物を調べることによって各遺伝子の機能を調べている。NMRとLCMSの解析結果より、rebM mutantではrebeccamycinは検出されず、4'-O-demethylrebeccamycinが生成されるに留まっていたことから、rebMはglucose部分の4-hydroxy基をメチル化しているとしている。 ACC Q9X5Q9 PmId Curator's comment: BLAST id42% Streptomyces lavendulae_mitM MitM --- [PMID:10099135](1999) Mitomycin C(MC)の生合成クラスターの解析。 配列解析により、47遺伝子で構成されるクラスターであることを同定。 また、そのうちの22の遺伝子についてmutantを作製し、MC産生の有無を確認。 配列解析でmethyltransferaseと推定されるmitMのmutantではMCの産生がされないことから、 MC産生でmethyltransferaseとして機能することが示唆された。 --- [PMID:11439066](2001) 同じグループの続報。 mitM deletion mutant
- gfsR (FD891_00080, AB469193 73024-72293, -): putative LuxR family transcriptional regulator. 4.1 transcriptional regulator

PKS Type: TypeI modular
Starter Unit: malonyl-CoA
Chain Length: 13
Sugar Unit: none
Classification: Other Macrocyclic Lactone
Activity: Antitumor, Toxic
Composition: C33H54O8, FD-891

References
Cloning and characterization of the biosynthetic gene cluster of 16-membered macrolide antibiotic FD-891: involvement of a dual functional cytochrome P450 monooxygenase catalyzing epoxidation and hydroxylation. Kudo F, Motegi A, Mizoue K, Eguchi T. Chembiochem. 11 (2010) 1574-82, PMID 20589823
Parallel Post-Polyketide Synthase Modification Mechanism Involved in FD-891 Biosynthesis in Streptomyces graminofaciens A-8890. Kudo F, Kawamura K, Furuya T, Yamanishi H, Motegi A, Komatsubara A, Numakura M, Miyanaga A, Eguchi T. Chembiochem. 17 (2016) 233-8, PMID 26630077